A human disease entry

## Genes
  FTL (ferritin light chain)

This disease is L-ferritin deficiency.
KEGG disease H02938
Category: Hematologic disease

L-ferritin deficiency (LFTD) is a rare genetic hematologic disease characterized by hypoferritinemia. Clinical symptoms include idiopathic generalized seizures and atypical restless legs syndrome. Asymptomatic cases have also been reported. Mutations in FTL have been reported causing LFTD. FTL encodes the L-ferritin subunit that helps with electron transport in and out of the ferritin core protein and plays a role in iron release.

## Classification
  Human diseases in ICD-11 classification > 05 Endocrine, nutritional or metabolic diseases > Metabolic disorders > Disorders of metabolite absorption or transport > 5C64  Disorders of mineral absorption or transport

## Cross-references
  ICD-11: 5C64.1
  OMIM: 615604

## References
  Cozzi A et al. Human L-ferritin deficiency is characterized by idiopathic generalized seizures and atypical restless leg syndrome. J Exp Med 210:1779-91 (2013) doi:10.1084/jem.20130315
  Cremonesi L et al. Case report: a subject with a mutation in the ATG start codon of L-ferritin has no haematological or neurological symptoms. J Med Genet 41:e81 (2004) doi:10.1136/jmg.2003.011718
  Cadenas B et al. L-Ferritin: One Gene, Five Diseases; from Hereditary Hyperferritinemia to Hypoferritinemia-Report of New Cases. Pharmaceuticals (Basel) 12:17 (2019) doi:10.3390/ph12010017
